A compound

Properties:
Formula: C27H30O15
Exact mass: 594.1585
Mol weight: 594.52

Reactions:
UDP-glucose + Isovitexin <=> this compound + UDP (R03686, EC 2.4.1.106)

Pathways:
Flavone and flavonol biosynthesis (map00944)

Classification:
Lipids > PK  Polyketides > PK12 Flavonoids > PK1211 Flavones and Flavonols
Glycosides > C-glycosides
Dietary phytochemicals [br08012.html] > Flavonoids

This compound is Isovitexin 2''-O-beta-D-glucoside.
KEGG compound C04199
Also called: Isovitexin 2''-O-glucoside; Meloside A

Cross-references:
CAS: 60767-80-8
PubChem: 6872
LIPIDMAPS: LMPK12110217
NIKKAJI: J322.831B
